Reaction: 1-acylglycerol (18:2(9Z,12Z)) (MNXM1093335) + (9Z,12Z)-octadecadienoate (MNXM1108069) = 1,2-Diacyl-sn-glycerol (dioctadec-9-12-dienoyl, n-C18 2) (MNXM147347) + H2O (WATER)
Not balanced or not checked.

The same reaction in each source database:
- BiGG: H+ + Linoleic acid (all cis C18:2) n-6 + 1-acylglycerol (18:2(9Z,12Z)) = H2O H2O + 1,2-Diacyl-sn-glycerol (dioctadec-9-12-dienoyl, n-C18 2)

Names: Diacylglycerol acylhydrolase (18:2(9Z,12Z)/18:2(9Z,12Z))

Source identifiers: BiGG DAGAH_LNA_LNA_c
MetaNetX MNXR155516
